Left side:
- N-acetyl-demethyl-L-phosphinothricin [N-Acetyldemethylphosphinothricinate (2-)]: CHEBI:86401; formula C6H10NO5P, charge -2; SMILES CC(=O)N[C@@H](CC[PH](=O)[O-])C(=O)[O-]
- methylcob(III)alamin [methylcobalamin]: CHEBI:28115; formula C63H91CoN13O14P, charge 0; SMILES CC1=C2N3[C@@H]4[C@H](CC(N)=O)[C@@]2(C)CCC(=O)NC[C@@H](C)OP(=O)([O-])O[C@H]2[C@@H](O)[C@H](O[C@@H]2CO)n2c[n+](c5cc(C)c(C)cc52)[Co-3]325(C)[N+]3=C1[C@@H](CCC(N)=O)C(C)(C)C3=CC1=[N+]2C(=C(C)C2=[N+]5[C@]4(C)[C@@](C)(CC(N)=O)[C@@H]2CCC(N)=O)[C@@](C)(CC(N)=O)[C@@H]1CCC(N)=O
- S-adenosyl-L-methionine [S-adenosyl-L-methionine zwitterion]: CHEBI:59789; formula C15H23N6O5S, charge 1; SMILES C[S+](CC[C@H]([NH3+])C(=O)[O-])C[C@H]1O[C@@H](n2cnc3c(N)ncnc32)[C@H](O)[C@@H]1O
Right side:
- N-acetyl-L-phosphinothricin [N-acetyl-L-phosphinothricin(2−)]: CHEBI:90940; formula C7H12NO5P, charge -2; SMILES CC(=O)N[C@@H](CCP(C)(=O)[O-])C(=O)[O-]
- cob(III)alamin: CHEBI:28911; formula C62H88CoN13O14P, charge 1; SMILES CC1=C2N3[C@@H]4[C@H](CC(N)=O)[C@@]2(C)CCC(=O)NC[C@@H](C)OP(=O)([O-])O[C@H]2[C@@H](O)[C@H](O[C@@H]2CO)n2c[n+](c5cc(C)c(C)cc52)[Co-2]325[N+]3=C1[C@@H](CCC(N)=O)C(C)(C)C3=CC1=[N+]2C(=C(C)C2=[N+]5[C@]4(C)[C@@](C)(CC(N)=O)[C@@H]2CCC(N)=O)[C@@](C)(CC(N)=O)[C@@H]1CCC(N)=O
- 5'-deoxyadenosine: CHEBI:17319; formula C10H13N5O3, charge 0; SMILES C[C@H]1O[C@@H](n2cnc3c(N)ncnc32)[C@H](O)[C@@H]1O
- L-methionine [L-methionine zwitterion]: CHEBI:57844; formula C5H11NO2S, charge 0; SMILES CSCC[C@H]([NH3+])C(=O)[O-]
Reaction SMILES (left to right): CC(=O)N[C@@H](CC[PH](=O)[O-])C(=O)[O-].[H][C@]12[C@H](CC(N)=O)[C@@]3(C)CCC(=O)NC[C@@H](C)OP(=O)([O-])O[C@H]4[C@@H](O)[C@H](O[C@@H]4CO)N4/C=[N+](\C5=CC(C)=C(C)C=C54)[Co-3]456(C)N1C3=C(C)C1=[N+]4/C(=C\C3=[N+]5/C(=C(/C)C4=[N+]6[C@]2(C)[C@@](C)(CC(N)=O)[C@@H]4CCC(N)=O)[C@@](C)(CC(N)=O)[C@@H]3CCC(N)=O)C(C)(C)[C@@H]1CCC(N)=O.C[S+](CC[C@H]([NH3+])C(=O)[O-])C[C@H]1O[C@@H](N2C=NC3=C2N=CN=C3N)[C@H](O)[C@@H]1O>>CC(=O)N[C@@H](CCP(C)(=O)[O-])C(=O)[O-].[H][C@]12[C@H](CC(N)=O)[C@@]3(C)CCC(=O)NC[C@@H](C)OP(=O)([O-])O[C@H]4[C@@H](O)[C@H](O[C@@H]4CO)N4/C=[N+](\C5=CC(C)=C(C)C=C54)[Co-2]456N1/C3=C(/C)C1=[N+]4/C(=C\C3=[N+]5/C(=C(/C)C4=[N+]6[C@]2(C)[C@@](C)(CC(N)=O)[C@@H]4CCC(N)=O)[C@@](C)(CC(N)=O)[C@@H]3CCC(N)=O)C(C)(C)[C@@H]1CCC(N)=O.C[C@H]1O[C@@H](N2C=NC3=C(N)N=CN=C32)[C@H](O)[C@@H]1O.CSCC[C@H]([NH3+])C(=O)[O-]
Status: approved, chemically balanced.

Literature: PMID:1624380, PMID:25224746, PMID:21950770, PMID:7789803, PMID:25594737

These participants make up RHEA:81891: N-acetyl-demethyl-L-phosphinothricin + methylcob(III)alamin + S-adenosyl-L-methionine = N-acetyl-L-phosphinothricin + cob(III)alamin + 5'-deoxyadenosine + L-methionine
Cross-references: MetaCyc RXN-23826
Comment: RHEA:81891 part of RHEA:49128
